MNXR166258: flavonol 7-O-beta-glucosyltransferase

Reaction: UDP (MNXM1102128) + H(+) (MNXM1) + a flavonol 7-O-beta-D-glucoside (MNXM741526) = UDP-alpha-D-glucose (MNXM1364019) + a 7-O-hydroxy-flavonol (MNXM6968)
Mass and charge balanced.
EC numbers: 2.4.1.237 (flavonol 7-O-beta-glucosyltransferase)

The same reaction in each source database:
- Rhea 23164: a 7-O-hydroxy-flavonol + UDP-alpha-D-glucose = a flavonol 7-O-beta-D-glucoside + UDP + H(+)
